CTNNBL1 mutaiton
KEGG variant 56259v1, Homo sapiens
Type: Loss of function
Gene: CTNNBL1  beta-catenin-like protein 1 isoform 1

## Variations
* mutations; OmimVar: 611537

## Networks
* Spliceosome (nt06547)

## Diseases
* Disorders of adaptive immunity (H02526)

## References
* Kuhny M et al. Disease-associated CTNNBL1 mutation impairs somatic hypermutation by decreasing nuclear AID. J Clin Invest 130:4411-4422 (2020) doi:10.1172/JCI131297
